Organism: Shigella sonnei (strain Ss046)

Member: Bifunctional polymyxin resistance protein ArnA, gene arnA (SSON_2316), UniProt Q3YZV1, EC 2.1.2.13, 1.1.1.305
  UDP-alpha-D-glucuronate + NAD(+) = UDP-beta-L-threo-pentopyranos-4-ulose + CO2 + NADH [RHEA:24702]
  UDP-4-amino-4-deoxy-beta-L-arabinose + (6R)-10-formyltetrahydrofolate = UDP-4-deoxy-4-formamido-beta-L-arabinose + (6S)-5,6,7,8-tetrahydrofolate + H(+) [RHEA:24706]
  Function: Bifunctional enzyme that catalyzes the oxidative decarboxylation of UDP-glucuronic acid (UDP-GlcUA) to UDP-4-keto-arabinose (UDP-Ara4O) and the addition of a formyl group to UDP-4-amino-4-deoxy-L-arabinose (UDP-L-Ara4N) to form UDP-L-4-formamido-arabinose (UDP-L-Ara4FN). The modified arabinose is attached to lipid A and is required for resistance to polymyxin and cationic antimicrobial peptides.
  Evidence for the pathway: by sequence model
Member: UDP-4-amino-4-deoxy-L-arabinose--oxoglutarate aminotransferase, gene arnB (SSON_2314), UniProt Q3YZV3, EC 2.6.1.87
  UDP-4-amino-4-deoxy-beta-L-arabinose + 2-oxoglutarate = UDP-beta-L-threo-pentopyranos-4-ulose + L-glutamate [RHEA:24710]
  Cofactors: pyridoxal 5'-phosphate
  Function: Catalyzes the conversion of UDP-4-keto-arabinose (UDP-Ara4O) to UDP-4-amino-4-deoxy-L-arabinose (UDP-L-Ara4N). The modified arabinose is attached to lipid A and is required for resistance to polymyxin and cationic antimicrobial peptides.
  Evidence for the pathway: by sequence model
Member: Undecaprenyl-phosphate 4-deoxy-4-formamido-L-arabinose transferase, gene arnC (SSON_2315), UniProt Q3YZV2, EC 2.4.2.53
  UDP-4-deoxy-4-formamido-beta-L-arabinose + di-trans,octa-cis-undecaprenyl phosphate = 4-deoxy-4-formamido-alpha-L-arabinopyranosyl di-trans,octa-cis-undecaprenyl phosphate + UDP [RHEA:27722]
  Location: Cell inner membrane; Multi-pass membrane protein
  Function: Catalyzes the transfer of 4-deoxy-4-formamido-L-arabinose from UDP to undecaprenyl phosphate. The modified arabinose is attached to lipid A and is required for resistance to polymyxin and cationic antimicrobial peptides.
  Evidence for the pathway: by sequence model
Member: Probable 4-deoxy-4-formamido-L-arabinose-phosphoundecaprenol deformylase ArnD, gene arnD (SSON_2317), UniProt Q3YZV0, EC 3.5.1.n3
  4-deoxy-4-formamido-alpha-L-arabinopyranosyl di-trans,octa-cis-undecaprenyl phosphate + H2O = 4-amino-4-deoxy-alpha-L-arabinopyranosyl di-trans,octa-cis-undecaprenyl phosphate + formate [RHEA:27734]
  Function: Catalyzes the deformylation of 4-deoxy-4-formamido-L-arabinose-phosphoundecaprenol to 4-amino-4-deoxy-L-arabinose-phosphoundecaprenol. The modified arabinose is attached to lipid A and is required for resistance to polymyxin and cationic antimicrobial peptides.
  Evidence for the pathway: by sequence model
Member: Probable 4-amino-4-deoxy-L-arabinose-phosphoundecaprenol flippase subunit ArnE, gene arnE (SSON_2318.1), UniProt P0CB31
  Location: Cell inner membrane; Multi-pass membrane protein
  Function: Translocates 4-amino-4-deoxy-L-arabinose-phosphoundecaprenol (alpha-L-Ara4N-phosphoundecaprenol) from the cytoplasmic to the periplasmic side of the inner membrane.
  Evidence for the pathway: by sequence model
Member: Probable 4-amino-4-deoxy-L-arabinose-phosphoundecaprenol flippase subunit ArnF, gene arnF (SSON_2319), UniProt Q3YZU8
  Location: Cell inner membrane; Multi-pass membrane protein
  Function: Translocates 4-amino-4-deoxy-L-arabinose-phosphoundecaprenol (alpha-L-Ara4N-phosphoundecaprenol) from the cytoplasmic to the periplasmic side of the inner membrane.
  Evidence for the pathway: by sequence model
Member: 2-dehydro-3-deoxyphosphooctonate aldolase, gene kdsA (SSON_1963), UniProt Q3Z0T2, EC 2.5.1.55
  D-arabinose 5-phosphate + phosphoenolpyruvate + H2O = 3-deoxy-alpha-D-manno-2-octulosonate-8-phosphate + phosphate [RHEA:14053]
  Location: Cytoplasm
  Evidence for the pathway: by sequence model
Member: 3-deoxy-manno-octulosonate cytidylyltransferase, gene kdsB (SSON_0920), UniProt Q3Z3K3, EC 2.7.7.38
  3-deoxy-alpha-D-manno-oct-2-ulosonate + CTP = CMP-3-deoxy-beta-D-manno-octulosonate + diphosphate [RHEA:23448]
  Location: Cytoplasm
  Evidence for the pathway: by sequence model

Pathway: lipopolysaccharide biosynthesis (bacterial outer membrane biogenesis) in Shigella sonnei (strain Ss046).
